The Chloride Carrier Triazine-based Tripodal Receptor (CCTTR) Family (TC 1.D.72)

Transporter Classification Database family. Class 1: Channels/Pores; subclass 1.D: Non-Ribosomally Synthesized Channels.

Triazine-based pre-organized tripodal receptors are efficient transmembrane Cl- carriers. These receptors have been designed based on a triazine core and 3,7-diazabicyclo[3.3.1]nonane arms to facilitate preorganized cavity formation. Each bicyclic arm was further functionalized to control protonation and lipophilicity which are crucial for their efficient anion binding and effective transport through liposomal membranes (Roy et al. 2016). The benzyl substituted receptor was the most effective ion transporter followed by the pentafluorobenzyl substituted derivative. The nonsubstituted receptor was least active due to its high polarity. Two active transporters were found to function as mobile carriers for Cl- via an antiport exchange mechanism. Molecular dynamic simulations with the most active receptor show a strong Cl- binding within the cavity by direct and water-mediated H-bonds with its N-H groups (Roy et al. 2016).